Sortase A-dependent surface display of proteins
Sec-Secretion and Sortase-Mediated Anchoring of Proteins in Gram-Postive Bacteria. Olaf Schneewind, et al. Biochim Biophys Acta. ;1843(8):1687-1697. PMC4031296, F1

Sortase A-dependent surface display of proteins. (A) Model for preprotein secretion and sorting in S. aureus. Surface proteins are first synthesized in the bacterial cytoplasm as full-length precursors (P1) containing an N-terminal signal sequence and a C-terminal sorting signal. The signal sequence directs the cellular export of the polypeptide through the Sec system and, upon translocation, is cleaved by signal peptidase. The product of this reaction, P2 precursor harboring only the C-terminal sorting signal, is retained within the secretory pathway via its C-terminal hydrophobic domain (black box) and positively charged tail (+). Sortase, a membrane anchored transpeptidase with active site cysteine, cleaves the peptide bond between the threonine (T) and the glycine (G) of the LPXTG motif, generating an acyl intermediate (AI). Lipid II, the peptidoglycan biosynthesis precursor, and its pentaglycine crossbridge (Gly5) amino group attacks the acyl intermediate, linking the C-terminal threonine of surface protein to lipid II (P3 precursor) and regenerating the active site of sortase. P3 precursor functions as a substrate for penicillin binding proteins and is incorporated into the cell wall envelope to generate mature anchored surface protein (M) that is also displayed on the bacterial surface. Note that the pentaglycine cell wall crossbridge is not commonly found in other bacteria nonetheless this pathway is conserved in many Gram-positive bacteria where the functional elements of cell wall crossbridges, LPXTG motif, sortase and penicillin binding proteins are conserved (adapted from []). (B) Schematic representation of protein precursors identified by using metabolic labeling of staphylococcal cultures with radiolabeled methionine. Immunoprecipitation of labeled polypeptides identifies the precursor P2 and P1. The short-lived AI and P3 intermediates are not identified. Treatment of the staphylococcal peptidoglycan with lysostaphin (glycyl-glycine endopeptidase) releases the final product, i.e. M, the surface protein anchored to the cell wall.

Text mining of the figure suggests these Homo sapiens genes: MPEG1, ITPRIP, DIAPH2, LIF, OMA1
